Chchd1 (MGI:MGI:1913371)
GO-CAM causal activity model. Organism: Mus musculus.

Other statements:
- Chchd1 (located in mitochondrion) [high throughput direct assay: PMID 18614015]